EC 2.4.2.39: xyloglucan 6-xylosyltransferase

Reaction catalysed:
- Transfers an alpha-D-xylosyl residue from UDP-D-xylose to a glucose residue in xyloglucan, forming an alpha-(1->6)-D-xylosyl-D-glucose linkage
Other names: uridine diphosphoxylose-xyloglucan 6alpha-xylosyltransferase; xyloglucan 6-alpha-D-xylosyltransferase
Comments:
- In association with EC 2.4.1.168 this enzyme brings about the synthesis of xyloglucan.
- Concurrent transfers of glucose and xylose are necessary for this synthesis.
- Formerly EC 2.4.1.169.
Class: Transferases (EC 2.-.-.-) > Glycosyltransferases (EC 2.4.-.-) > Pentosyltransferases (EC 2.4.2.-)
Cofactors recorded on its proteins: Mn(2+) (1)
Pathways recorded on its proteins:
- Protein modification; protein glycosylation (1)

Swiss-Prot proteins (7 in 3 organisms):
- Arabidopsis thaliana (Mouse-ear cress): XXT1 (Q9LZJ3), XXT2 (O22775), XXT3 (Q9LF80), XXT4 (Q9M9U0), XXT5 (Q9CA75)
- Oryza sativa subsp. indica (Rice): XXT1 (A2XFP3)
- Oryza sativa subsp. japonica (Rice): XXT1 (Q10MQ0)
